TIGAR regulates DNA damage and repair through pentosephosphate pathway and Cdk5-ATM pathway
TIGAR regulates DNA damage and repair through pentosephosphate pathway and Cdk5-ATM pathway. Hong-Pei Yu, et al. Sci Rep. 2015;5:9853. PMC4415581, Figure 7

TIGAR functions to lower Fru-2,6-P2 levels and upregulate G6PD in cells, resulting in an inhibition of glycolysis and enhancement of the PPP to produce NADPH and ribose-5-phosphate. TIGAR reduces DNA damage and enhances DNA repair through increasing generation of NADPH which decreases intracellular ROS levels and ribose which provides materials for synthesis of nucleotides. TIGAR also promotes DNA repair by increasing phosphorylation of ATM through Cdk5. Thus TIGAR favors cancer cell survival by increasing stability of DNA.

Text mining of the figure suggests these Homo sapiens genes: TIGAR, CDK5, ATM, G6PD
